Curated chemical-gene interactions, Comparative Toxicogenomics Database
Organism: Mus musculus

The compound results in decreased expression of protein:
- Ifng, Il6 (PMID 11134660)
- Cdk2 (PMID 18344322)

The compound binds to protein:
- Ahr (PMID 15001395)

The compound results in increased expression of protein:
- Cdkn1b (PMID 18344322)

The compound results in increased expression of mRNA:
- Cyp1a1 (PMID 19299563)

The compound results in decreased phosphorylation of protein:
- H1f2 (PMID 18344322)

Interactions in context:
- the compound binds to and results in increased activity of AHR protein (PMID 19860415)
- [the compound co-treated with tanshinone] promotes the reaction [tetraarsenic tetrasulfide results in increased expression of AQP9 protein] (PMID 18344322)
- the compound promotes the reaction [tetraarsenic tetrasulfide results in increased expression of AQP9 mRNA] (PMID 18344322)
- the compound promotes the reaction [tetraarsenic tetrasulfide results in increased expression of AQP9 protein] (PMID 18344322)
- [[tetraarsenic tetrasulfide co-treated with the compound] results in increased expression of AQP9 protein] which results in increased uptake of tetraarsenic tetrasulfide (PMID 18344322)
- [tetraarsenic tetrasulfide co-treated with tanshinone co-treated with the compound] results in increased expression of AQP9 protein (PMID 18344322)
- [[tetraarsenic tetrasulfide co-treated with tanshinone co-treated with the compound] results in increased expression of AQP9 protein] which results in increased uptake of tetraarsenic tetrasulfide (PMID 18344322)
- [tanshinone co-treated with the compound] promotes the reaction [tetraarsenic tetrasulfide results in decreased expression of CDK2 protein] (PMID 18344322)
- [tanshinone co-treated with tetraarsenic tetrasulfide] promotes the reaction [the compound results in decreased expression of CDK2 protein] (PMID 18344322)
- the compound promotes the reaction [tanshinone promotes the reaction [tetraarsenic tetrasulfide results in increased expression of CDKN1B protein]] (PMID 18344322)
- the compound promotes the reaction [tanshinone results in increased expression of CDKN1B protein] (PMID 18344322)
- the compound promotes the reaction [tetraarsenic tetrasulfide results in increased expression of CDKN1B protein] (PMID 18344322)
- tanshinone promotes the reaction [the compound promotes the reaction [tetraarsenic tetrasulfide results in increased expression of CDKN1B protein]] (PMID 18344322)
- tetraarsenic tetrasulfide promotes the reaction [the compound promotes the reaction [tanshinone results in increased expression of CDKN1B protein]] (PMID 18344322)
- [the compound co-treated with tanshinone] promotes the reaction [tetraarsenic tetrasulfide results in increased expression of CEBPA protein] (PMID 18344322)
- [the compound co-treated with tetraarsenic tetrasulfide] promotes the reaction [tanshinone results in increased expression of CEBPA protein] (PMID 18344322)
- [the compound co-treated with tanshinone] promotes the reaction [tetraarsenic tetrasulfide results in increased expression of CEBPB protein] (PMID 18344322)
- [the compound co-treated with tetraarsenic tetrasulfide] promotes the reaction [tanshinone results in increased expression of CEBPB protein] (PMID 18344322)
- [the compound co-treated with tanshinone] promotes the reaction [tetraarsenic tetrasulfide results in increased expression of CEBPE protein] (PMID 18344322)
- [the compound co-treated with tetraarsenic tetrasulfide] promotes the reaction [tanshinone results in increased expression of CEBPE protein] (PMID 18344322)
- [tanshinone co-treated with tetraarsenic tetrasulfide] promotes the reaction [the compound results in decreased phosphorylation of H1F2 protein] (PMID 18344322)
- tanshinone promotes the reaction [the compound results in decreased phosphorylation of H1F2 protein] (PMID 18344322)
- tetraarsenic tetrasulfide promotes the reaction [the compound results in decreased phosphorylation of H1F2 protein] (PMID 18344322)
- the compound promotes the reaction [[tetraarsenic tetrasulfide co-treated with tanshinone] inhibits the reaction [RARB protein binds to HDAC1 protein]] (PMID 18344322)
- [tanshinone co-treated with the compound] inhibits the reaction [RARB protein binds to HDAC1 protein] (PMID 18344322)
- tetraarsenic tetrasulfide promotes the reaction [[tanshinone co-treated with the compound] inhibits the reaction [RARB protein binds to HDAC1 protein]] (PMID 18344322)
- [the compound co-treated with tanshinone] promotes the reaction [tetraarsenic tetrasulfide results in decreased expression of MYC mRNA] (PMID 18344322)
- [the compound co-treated with tanshinone] promotes the reaction [tetraarsenic tetrasulfide results in decreased expression of MYC protein] (PMID 18344322)
- [the compound co-treated with tetraarsenic tetrasulfide] promotes the reaction [tanshinone results in decreased expression of MYC mRNA] (PMID 18344322)
- [the compound co-treated with tetraarsenic tetrasulfide] promotes the reaction [tanshinone results in decreased expression of MYC protein] (PMID 18344322)
- [tetraarsenic tetrasulfide co-treated with the compound co-treated with tanshinone] results in increased ubiquitination of and results in increased degradation of PRAM1 protein (PMID 18344322)
- [the compound co-treated with tanshinone] promotes the reaction [tetraarsenic tetrasulfide results in increased expression of RARB mRNA] (PMID 18344322)
- [the compound co-treated with tetraarsenic tetrasulfide] promotes the reaction [tanshinone results in increased expression of RARB mRNA] (PMID 18344322)
- [the compound co-treated with tanshinone co-treated with tetraarsenic tetrasulfide] results in increased expression of RB1 protein (PMID 18344322)
- [the compound co-treated with tanshinone co-treated with tetraarsenic tetrasulfide] results in increased phosphorylation of RB1 protein (PMID 18344322)
- [tanshinone co-treated with the compound] results in increased expression of RB1 protein (PMID 18344322)

Compound: indirubin (MeSH C027185)
